2',3'-cyclic-nucleotide 3'-phosphodiesterase (gene CNP, UniProt P06623, BMDBP00193)

Organism: Bos taurus
Type: enzyme
EC: 3.1.4.37
General function: Involved in 2',3'-cyclic-nucleotide 3'-phosphodiesteras
Specific function: May participate in RNA metabolism in the myelinating cell, CNP is the third most abundant protein in central nervous system myelin.

Associated metabolites
Phosphate